MIR874 (Homo sapiens): relations recorded in Comparative Toxicogenomics Database

MIR874 is affected by Licochalcone B [PMID 33647349]; Radon [PMID 23294299]; arsenite(3-) [PMID 22728250]; benzo[a]pyrene [PMID 27901495]; biphenyl-4-amine [PMID 24857880]; rifampicin [PMID 24552687]; sodium arsenite [PMID 28972549, 34032870]; toluene [PMID 28245982].